EC 2.7.11.1: non-specific serine/threonine protein kinase (part 2 of 2)

Reaction catalysed:
- L-seryl-[protein] + ATP = O-phospho-L-seryl-[protein] + ADP + H(+)
- L-threonyl-[protein] + ATP = O-phospho-L-threonyl-[protein] + ADP + H(+)
Other names: protein phosphokinase; protein serine kinase; protein-serine kinase; protein serine-threonine kinase; serine/threonine protein kinase; serine(threonine) protein kinase; serine kinase; serine protein kinase; serine-specific protein kinase; threonine-specific protein kinase
Comments:
- This is a heterogeneous group of serine/threonine protein kinases that do not have an activating compound and are either non-specific or their specificity has not been analyzed to date.
- Formerly EC 2.7.1.37 and EC 2.7.1.70.
Class: Transferases (EC 2.-.-.-) > Transferring phosphorus-containing groups (EC 2.7.-.-) > Protein-serine/threonine kinases (EC 2.7.11.-)
Rhea reactions: L-seryl-[protein] + ATP = O-phospho-L-seryl-[protein] + ADP + H(+) (RHEA:17989); L-threonyl-[protein] + ATP = O-phospho-L-threonyl-[protein] + ADP + H(+) (RHEA:46608)
Cofactors recorded on its proteins: Mg(2+) (530), Mn(2+) (130), Zn(2+) (28), Fe(2+) (22), FMN (6), K(+) (5), Co(2+) (3), a divalent metal cation (2), pyrroloquinoline quinone (1), Ca(2+) (1)
Pathways recorded on its proteins:
- Carbohydrate degradation; glycolysis; pyruvate from D-glyceraldehyde 3-phosphate (16)
- Phospholipid metabolism; phosphatidylinositol phosphate biosynthesis (10)
- Protein modification; protein ubiquitination (4)
- Protein modification (1)

- Human cytomegalovirus (strain AD169) (HHV-5) (Human herpesvirus 5): UL97 (P16788)
- Human cytomegalovirus (strain Merlin) (HHV-5) (Human herpesvirus 5): UL97 (Q6SW46)
- Human cytomegalovirus (strain Towne) (HHV-5) (Human herpesvirus 5): UL97 (Q68101)
- Human herpesvirus 1 (strain 17) (HHV-1) (Human herpes simplex virus 1): UL13 (P04290), US3 (P04413)
- Human herpesvirus 2 (strain HG52) (HHV-2) (Human herpes simplex virus 2): UL13 (P89436), US3 (P13287)
- Human herpesvirus 4 (strain GD1) (HHV-4): BGLF4 (P0C731)
- Human herpesvirus 8 type P (isolate GK18) (HHV-8) (Kaposi's sarcoma-associated herpesvirus): vPK (F5HGH5)
- Ictalurid herpesvirus 1 (strain Auburn) (IcHV-1) (Channel catfish herpesvirus): ORF14 (P15443), ORF15 (Q00097), ORF16 (Q00098), ORF73 (Q00094), ORF74 (Q00095)
- Invertebrate iridescent virus 3 (IIV-3) (Mosquito iridescent virus): IIV3-010L (Q197F0)
- Invertebrate iridescent virus 6 (IIV-6) (Chilo iridescent virus): IIV6-389L (Q91FD5), IIV6-380R (Q91FE4)
- Ipomoea nil (Japanese morning glory) (Pharbitis nil): INRPK1 (P93194)
- Kluyveromyces lactis (strain ATCC 8585 / CBS 2359 / DSM 70799 / NBRC 1267 / NRRL Y-1140 / WM37) (Yeast) (Candida sphaerica): ATG1 (Q6CSX2), TEL1 (Q6CP76), MEC1 (Q6CT34), IPL1 (Q6CWQ4), BUD32 (Q6CXB9), CBK1 (P31034), KLLA0A06820g (Q6CXN5), RAG8 (P40230), STE20 (Q6CVA2)
- Kluyveromyces marxianus (strain DMKU3-1042 / BCC 29191 / NBRC 104275) (Yeast) (Candida kefyr): ATG1 (W0T9X4)
- Komagataella pastoris (Yeast) (Pichia pastoris): ATG1 (Q8TGI1), VPS15 (Q9UVG6)
- Lactococcus lactis subsp. lactis (strain IL1403) (Streptococcus lactis): pknB (Q9CEF5)
- Lemur catta (Ring-tailed lemur): STK4 (A4K2S1)
- Listeria innocua serovar 6a (strain ATCC BAA-680 / CLIP 11262): rsbW (Q92DC2)
- Listeria monocytogenes serotype 4a (strain HCC23): rsbW (B8DG65)
- Listeria monocytogenes serotype 4b (strain CLIP80459): rsbW (C1L1G4)
- Listeria monocytogenes serotype 4b (strain F2365): rsbW (Q721S2)
- Listeria monocytogenes serovar 1/2a (strain ATCC BAA-679 / EGD-e): rsbW (Q8Y8K6)
- Listeria welshimeri serovar 6b (strain ATCC 35897 / DSM 20650 / CCUG 15529 / CIP 8149 / NCTC 11857 / SLCC 5334 / V8): rsbW (A0AH12)
- Lotus japonicus (Lotus corniculatus var. japonicus): HAR1 (Q8GRU6)
- Lymantria dispar multicapsid nuclear polyhedrosis virus (LdMNPV): PK1 (P41720)
- Lysinibacillus sphaericus (Bacillus sphaericus): spoIIAB (O32724)
- Macaca fascicularis (Crab-eating macaque) (Cynomolgus monkey): EIF2AK1 (Q4R8E0), HIPK4 (Q8WP28), CSNK1G1 (Q4R9A9), NEK11 (Q8WNU8), PGK1 (Q60HD8), SGK1 (Q4R633)
- Macaca mulatta (Rhesus macaque): STK4 (A4K2T0)
- Marchantia polymorpha (Common liverwort) (Marchantia aquatica): PRAF (A0A2R6XIK6)
- Medicago sativa (Alfalfa): MSK-1 (P51137), MSK-2 (P51138), MSK-3 (P51139)
- Medicago truncatula (Barrel medic) (Medicago tribuloides): LYK3 (Q6UD73), NORK (Q8L4H4), SUNN (G7JIK2)
- Mesocricetus auratus (Golden hamster): Hipk2 (Q9WUM7), TAF1 (Q60544)
- Methanobrevibacter smithii (strain ATCC 35061 / DSM 861 / OCM 144 / PS): Msm_1198 (A5UMH5)
- Methanocaldococcus jannaschii (strain ATCC 43067 / DSM 2661 / JAL-1 / JCM 10045 / NBRC 100440) (Methanococcus jannaschii): MJ1130 (Q58530), rio1 (Q57886), rio2 (Q58473)
- Methanococcus maripaludis (strain C5 / ATCC BAA-1333): MmarC5_1222 (A4FZ86)
- Methanococcus maripaludis (strain C6 / ATCC BAA-1332): MmarC6_0494 (A9A6L6)
- Methanococcus maripaludis (strain C7 / ATCC BAA-1331): MmarC7_1414 (A6VJ51)
- Methanococcus maripaludis (strain DSM 14266 / JCM 13030 / NBRC 101832 / S2 / LL): MMP0415 (Q6M056)
- Methanococcus vannielii (strain ATCC 35089 / DSM 1224 / JCM 13029 / OCM 148 / SB): Mevan_1404 (A6US28)
- Methanocorpusculum labreanum (strain ATCC 43576 / DSM 4855 / Z): Mlab_0653 (A2SR70)
- Methanoculleus marisnigri (strain ATCC 35101 / DSM 1498 / JR1): Memar_2247 (A3CXS0)
- Methanosarcina acetivorans (strain ATCC 35395 / DSM 2834 / JCM 12185 / C2A): MA_3705 (Q8TJS2)
- Methanosarcina barkeri (strain Fusaro / DSM 804): Mbar_A0279 (Q46FS9)
- Methanosarcina mazei (strain ATCC BAA-159 / DSM 3647 / Goe1 / Go1 / JCM 11833 / OCM 88) (Methanosarcina frisia): MM_0602 (Q8PZ92)
- Methanosphaera stadtmanae (strain ATCC 43021 / DSM 3091 / JCM 11832 / MCB-3): Msp_0013 (Q2NIA4)
- Methanospirillum hungatei JF-1 (strain ATCC 27890 / DSM 864 / NBRC 100397 / JF-1): Mhun_2868 (Q2FS43)
- Methanothermobacter thermautotrophicus (strain ATCC 29096 / DSM 1053 / JCM 10044 / NBRC 100330 / Delta H) (Methanobacterium thermoautotrophicum): MTH_1425 (O27476)
- Moloney murine sarcoma virus (MoMSV): V-MOS (P00538)
- Moloney murine sarcoma virus (strain HT-1) (MoMSV): V-MOS (P07331)
- Moloney murine sarcoma virus (strain m1) (MoMSV): V-MOS (P00537)
- Moloney murine sarcoma virus (strain ts110) (MoMSV): V-MOS (P32593)
- Monkeypox virus (MPXV): OPG187 (A0A7H0DNE9), OPG054 (A0A7H0DN27)
- Murid herpesvirus 1 (strain Smith) (MuHV-1) (Mouse cytomegalovirus): M97 (D3XDS2)
- Murine sarcoma virus 3611: V-RAF (P00532)
- Mus musculus (Mouse): Aak1 (Q3UHJ0), Prkaa1 (Q5EG47), Prkaa2 (Q8BRK8), Tnk2 (O54967), Akt1 (P31750), Akt2 (Q60823), Akt3 (Q9WUA6), Alpk1 (Q9CXB8), Alpk2 (Q91ZB0), Alpk3 (Q924C5), Ankk1 (Q8BZ25), Araf (P04627), Atm (Q62388), Atr (Q9JKK8), Aurka (P97477), Aurkb (O70126), Aurkc (O88445), Bckdk (O55028), Bcr (Q6PAJ1), Bmp2k (Q91Z96), Braf (P28028), Brsk1 (Q5RJI5), Brsk2 (Q69Z98), Bub1b (Q9Z1S0), Bub1 (O08901), Ciita (P79621), Cdc7 (Q9Z0H0), Cdk5 (P49615), Chek1 (O35280), Chek2 (Q9Z265), Cilk1 (Q9JKV2), Csnk2a1 (Q60737), Csnk2a2 (O54833), Cask (O70589), Cit (P49025), Dapk1 (Q80YE7), Dapk2 (Q8VDF3), Dapk3 (O54784), Dcaf1 (Q80TR8), Dclk1 (Q9JLM8), Dclk2 (Q6PGN3), Dclk3 (Q8BWQ5), Dmpk (P54265), Eif2ak1 (Q9Z2R9), Eif2ak2 (Q03963), Eif2ak3 (Q9Z2B5), Eif2ak4 (Q9QZ05), Ern1 (Q9EQY0), Ern2 (Q9Z2E3), Fam20c (Q5MJS3), Fastk (Q9JIX9), Pikfyve (Q9Z1T6), Gak (Q99KY4), Gsk3a (Q2NL51), Gsk3b (Q9WV60), Mastl (Q8C0P0), Haspin (Q9Z0R0), Hipk1 (O88904), Hipk2 (Q9QZR5), Hipk3 (Q9ERH7), Hipk4 (Q3V016), Hunk (O88866), Ikbkb (O88351), Ikbke (Q9R0T8), Irak1 (Q62406), Irak4 (Q8R4K2), Kalrn (A2CG49), Csnk1a1 (Q8BK63), Csnk1d (Q9DC28), Csnk1e (Q9JMK2), Csnk1g1 (Q8BTH8), Csnk1g2 (Q8BVP5), Csnk1g3 (Q8C4X2), Pskh1 (Q91YA2), Pkm (P52480), Rps6ka1 (P18653), Rps6ka2 (Q9WUT3), Rps6ka3 (P18654), Rps6ka4 (Q9Z2B9), Rps6ka5 (Q8C050), Rps6ka6 (Q7TPS0), Rps6kb1 (Q8BSK8), Rps6kb2 (Q9Z1M4), Rps6kc1 (Q8BLK9), Rskr (Q5SYL1), Ksr1 (Q61097), Ksr2 (Q3UVC0), Lats1 (Q8BYR2), Lats2 (Q7TSJ6), Limk1 (P53668), Limk2 (O54785), Aatk (Q80YE4), Lmtk2 (Q3TYD6), Lmtk3 (Q5XJV6), Lrrk1 (Q3UHC2), Lrrk2 (Q5S006), Map3k19 (E9Q3S4), Map4k1 (P70218), Map4k2 (Q61161), Map4k3 (Q99JP0), Map4k4 (P97820), Map4k5 (Q8BPM2), Mak (Q04859), Mapkapk2 (P49138), Mapkapk3 (Q3UMW7), Mapkapk5 (O54992), Mark1 (Q8VHJ5), Mark2 (Q05512), Mark3 (Q03141), Mark4 (Q8CIP4), Mast1 (Q9R1L5), Mast2 (Q60592), Mast3 (Q3U214), Mast4 (Q811L6), Melk (Q61846), Mink1 (Q9JM52), Mknk1 (O08605), Mknk2 (Q8CDB0), Mos (P00536), Cdc42bpa (Q3UU96), Cdc42bpb (Q7TT50), Cdc42bpg (Q80UW5), Mtor (Q9JLN9), Mylk4 (Q5SUV5), Myo3a (Q8K3H5), Myo3b (Q1EG27), Nme7 (Q9QXL8), Nme1 (P15532), Nek10 (Q3UGM2), Nek11 (Q8C0Q4), Nek1 (P51954), Nek2 (O35942), Nek3 (Q9R0A5), Nek4 (Q9Z1J2), Nek5 (Q7TSC3), Nek8 (Q91ZR4), Nim1k (Q8BHI9), Nrk (Q9R0G8), Nuak1 (Q641K5), Nuak2 (Q8BZN4), Obscn (A2AAJ9), Oxsr1 (Q6P9R2), Pak1 (O88643), Pak2 (Q8CIN4), Pak3 (Q61036), Pak4 (Q8BTW9), Pak5 (Q8C015), Pak6 (Q3ULB5), Pask (Q8CEE6), Pdik1l (Q8QZR7), Pdpk1 (Q9Z2A0), Pgk1 (P09411), Phkg1 (P07934), Pik3r4 (Q8VD65), Pim1 (P06803), Pim2 (Q62070), Pim3 (P58750), Pink1 (Q99MQ3), Pik3ca (P42337), Pik3cb (Q8BTI9), Pik3cg (Q9JHG7), Pkmyt1 (Q9ESG9), Prkdc (P97313), Prkx (Q922R0), Prp4k (Q61136), Tp53rkb (Q99PW4), Raf1 (Q99N57), Riok1 (Q922Q2), Riok2 (Q9CQS5), Riok3 (Q9DBU3), Ripk1 (Q60855), Ripk2 (P58801), Ripk3 (Q9QZL0), Ripk4 (Q9ERK0), Rps6kl1 (Q8R2S1), Sbk1 (Q8QZX0), Sbk2 (P0C5K1), Sbk3 (P0C5K0), Sgk1 (Q9WVC6), Sgk2 (Q9QZS5), Sgk3 (Q9ERE3), Sik1 (Q60670), Sik2 (Q8CFH6), Sik3 (Q6P4S6), Slk (O54988), Smg1 (Q8BKX6), Smok2a (Q9QYZ6), Smok2b (Q9QYZ3), Smok3a (C0HKC8), Smok3b (C0HKC9), Smoktcr (A2KF29), Stk-ps2 (Q8C0V7), Q8C0X8, Gm7168 (A0AUV4), Gm4922 (Q8C0N0), Smok1 (Q9QYZ4), Snrk (Q8VDU5), Speg (Q62407), Srpk1 (O70551), Srpk2 (O54781), Srpk3 (Q9Z0G2), Stk17b (Q8BG48), Stk32a (Q8BGW6), Stk32b (Q9JJX8), Stk32c (Q8QZV4), Stk38l (Q7TSE6), Stk10 (O55098), Stk11 (Q9WTK7), Stk16 (O88697), Stk24 (Q99KH8), Stk25 (Q9Z2W1), Stk26 (Q99JT2), Stk31 (Q99MW1), Stk33 (Q924X7), Stk35 (Q80ZW0), Stk36 (Q69ZM6), Stk38 (Q91VJ4), Stk39 (Q9Z1W9), Stk3 (Q9JI10), Stk40 (Q7TNL3), Stk4 (Q9JI11), Taf1 (Q80UV9), Taok1 (Q5F2E8), Taok2 (Q6ZQ29), Taok3 (Q8BYC6), Tbk1 (Q9WUN2), Ttn (A2ASS6), Tlk1 (Q8C0V0), Tlk2 (O55047), Tnni3k (Q5GIG6), Tnik (P83510), Trio (Q0KL02), Trpm6 (Q8CIR4), Trpm7 (Q923J1), Tssk1b (Q61241), Tssk2 (O54863), Tssk3 (Q9D2E1), Tssk4 (Q9D411), Tssk5 (Q8C1R0), Tssk6 (Q925K9), Ttbk1 (Q6PCN3), Ttbk2 (Q3UVR3), Uhmk1 (P97343), Ulk1 (O70405), Ulk2 (Q9QY01), Ulk3 (Q3U3Q1), Vrk1 (Q80X41), Vrk2 (Q8BN21), Wnk1 (P83741), Wnk2 (Q3UH66), Wnk3 (Q80XP9), Wnk4 (Q80UE6)
- Mycobacterium bovis (strain ATCC BAA-935 / AF2122/97): pknA (P65727), pknB (P0A5S5), pknE (Q7TZN3), pknF (Q7TZN1), pknG (P65729), pknH (Q7U095), pknI (P65731), pknJ (P65733), pknK (Q7TXA9), pknL (Q7TYY6)
- Mycobacterium leprae (strain TN): pknA (P54743), pknB (P54744), pknG (P57993)
- Mycobacterium tuberculosis (strain ATCC 25177 / H37Ra): pknA (A5TY85), pknB (A5TY84), pknE (A5U3A3), pknF (A5U3A6)
- Mycobacterium tuberculosis (strain ATCC 25618 / H37Rv): Rv1364c (P9WLZ7), pknA (P9WI83), pknB (P9WI81), pknD (P9WI79), pknE (P9WI77), pknF (P9WI75), pknG (P9WI73), pknH (P9WI71), pknI (P9WI69), pknJ (P9WI67), pknK (P9WI65), pknL (P9WI63)
- Mycobacterium tuberculosis (strain CDC 1551 / Oshkosh): MT1410 (P9WLZ6), pknA (P9WI82), pknB (P9WI80), pknD (P9WI78), pknE (P9WI76), pknF (P9WI74), pknG (P9WI72), pknH (P9WI70), pknI (P9WI68), pknJ (P9WI66), pknK (P9WI64), pknL (P9WI62)
- Mycolicibacterium smegmatis (strain ATCC 700084 / mc(2)155) (Mycobacterium smegmatis): pknB (A0QNG1), pknG (A0QQK3)
- Mycoplasmoides genitalium (strain ATCC 33530 / DSM 19775 / NCTC 10195 / G37) (Mycoplasma genitalium): MG109 (P47355)
- Mycoplasmoides pneumoniae (strain ATCC 29342 / M129 / Subtype 1) (Mycoplasma pneumoniae): MPN_248 (P75524)
- Mycosarcoma maydis (Corn smut fungus) (Ustilago maydis): ATG1 (Q4P0K0), CHK1 (P0C198), SMU1 (Q4P5N0)
- Myeloproliferative sarcoma virus (isolate ts159): V-MOS (P10421)
- Myxococcus xanthus: pkn1 (P33973), pkn2 (P54736), pkn3 (Q9XBQ0), pkn5 (P54737), pkn6 (P54738)
- Natronomonas pharaonis (strain ATCC 35678 / DSM 2160 / CIP 103997 / JCM 8858 / NBRC 14720 / NCIMB 2260 / Gabara) (Halobacterium pharaonis): NP_5070A (Q3IMN2)
- Neurospora crassa (strain ATCC 24698 / 74-OR23-1A / CBS 708.71 / DSM 1257 / FGSC 987): apg-1 (Q7RX99), mus-21 (Q7RZT9), cot-1 (P38679), cka (Q8TG13), nim-1 (P48479), nrc-2 (O42626), stk-4 (Q7RZD3)
- Nicotiana benthamiana: EIR (P0DXJ0)
- Nicotiana tabacum (Common tobacco): NTK-1 (Q40518)
- Nostoc sp. (strain PCC 7120 / SAG 25.82 / UTEX 2576): kaiC (Q8YT40), pknA (P54734)
- Notamacropus eugenii (Tammar wallaby) (Macropus eugenii): PGK1 (P29408)
- Nycticorax nycticorax (Black-crowned night-heron) (Ardea nycticorax): MOS (Q90XV9)
- Oceanobacillus iheyensis (strain DSM 14371 / CIP 107618 / JCM 11309 / KCTC 3954 / HTE831): rsbW (Q8CXL7), spoIIAB (Q8EQ73)
- Orgyia pseudotsugata multicapsid polyhedrosis virus (OpMNPV): PK1 (O10269)
- Oryctolagus cuniculus (Rabbit): CSNK2A1 (P33674), EIF2AK1 (P33279), CSNK1A1 (P67828), CSNK1D (P81123), PKM (P11974), RPS6KB1 (P67998), MAPKAPK2 (P49139), PAK2 (Q29502), PHKG1 (P00518), SGK1 (Q9XT18), STK17A (Q9GM70)
- Oryza sativa subsp. indica (Rice): OsI_023634 (A2YH41), BAK1 (B8BB68), OsI_021818 (A2YBX5), HD6 (Q9AR27), LECRK1 (A0A075F7E9), LECRK2 (A2XQD3), LECRK3 (Q25AG3), LECRK4 (Q25AG2), NEK2 (A2ZMH2), OSK3 (A2XFF4), OSK4 (B8BBT7), SAPK2 (A2YNT8), SAPK3 (A2ZAB5), WNK1 (A2YMV6), XA21 (Q1MX30)
- Oryza sativa subsp. japonica (Rice): Os06g0724700 (Q5Z987), BAK1 (Q6Z4U4), BRI1 (Q942F3), BRL1 (Q69JN6), BRL2 (Q7G768), BRL3 (Q6ZCZ2), BSK1-2 (Q336V9), BSK3 (B9FDE0), CPK1 (A2ZVI7), CPK2 (Q5VQQ5), CPK3 (Q8LPZ7), CPK4 (Q6Z2M9), CPK5 (Q0DYK7), CPK6 (Q6K968), CPK7 (P53684), CPK8 (Q75GE8), CPK9 (Q6AVI8), CPK10 (Q6F3A6), CPK11 (Q852N6), CPK12 (Q7XSQ5), CPK13 (Q9FXQ3), CPK14 (B9FKW9), CPK15 (Q6I587), CPK16 (Q6I5I8), CPK17 (Q7XIM0), CPK18 (Q0D715), CPK19 (P53683), CPK20 (Q84SL0), CPK21 (Q6ZIU9), CPK22 (Q69IM9), CPK23 (P53682), CPK24 (Q53P85), CPK25 (Q2RAV0), CPK26 (Q2QY37), CPK27 (Q2QQR2), CPK28 (Q2QX45), CPK29 (Q2QVG8), CERK1 (A0A0P0XII1), CIPK1 (Q9LGV5), CIPK2 (Q7X996), CIPK3 (Q8LIG4), CIPK4 (Q2QMI0), CIPK5 (Q9LWM4), CIPK6 (Q6Z9F4), CIPK7 (Q75GK4), CIPK8 (Q5JLD8), CIPK9 (Q10SC8), CIPK10 (Q10LQ2), CIPK11 (Q0JI49), CIPK12 (Q5JLS2), CIPK13 (Q5QNM6), CIPK14 (Q2QYM3), CIPK15 (Q2RBF0), CIPK16 (Q6ERS4), CIPK17 (Q75L42), CIPK18 (Q5W736), CIPK19 (Q68Y49), CIPK20 (Q60EY8), CIPK21 (Q0D4B2), CIPK22 (Q5KQF5), CIPK23 (Q6ZLP5), CIPK24 (Q69Q47), CIPK25 (Q5Z6X0), CIPK26 (Q6H7U5), CIPK27 (Q6ERS0), CIPK28 (A3B529), CIPK29 (Q7XIW5), CIPK30 (Q5JLQ9), CIPK31 (Q6X4A2), CIPK32 (Q2QY53), CIPK33 (Q2RAX3), CKI1 (Q6K9N1), CR4 (Q75J39), ER1 (Q69SP5), ER2 (I1Z695), FLS2 (Q0JA29), FON1 (Q5Z9N5), Os06g0291600 (Q0DCT8), GSK1 (Q9LWN0), GSK2 (Q60EZ2), GSK4 (Q5Z7J0), HD16 (Q852L0), HD6 (B6F107), IRE1 (Q7XIT1), LECRK1 (Q7FAZ3), LECRK2 (Q7FAZ2), LECRK3 (Q0JEU6), LECRK4 (Q7FAZ0), LECRKS7 (A0A0P0VIP0), MSL1 (Q7F8Q9), MSP1 (Q8RZV7), NEK1 (Q10GB1), NEK2 (Q2QMH1), NEK3 (Q6ZEZ5), NEK4 (Q60DG4), NEK5 (Q94CU5), OSK1 (Q852Q2), OSK3 (Q852Q0), OSK4 (Q852Q1), Os01g0541900 (Q5JJY4), PHOT2 (Q9ST27), PHOT1A (Q2QYY8), PHOT1B (Q2RBR1), PID2 (Q94E49), PID (Q2QM77), RLCK176 (Q65XV8), RLCK185 (Q6I5Q6), RLK10 (D7UPN3), SAPK1 (Q75LR7), SAPK2 (Q0D4J7), SAPK3 (P0C5D6), SAPK4 (Q5N942), SAPK5 (Q7XKA8), SAPK6 (Q6ZI44), SAPK7 (Q7XQP4), SAPK8 (Q7Y0B9), SAPK9 (Q75V57), SAPK10 (Q75H77), SERK2 (Q7XV05), SERK3 (Q67X31), SERK4 (Q6K4T4), SERL2 (Q9FP13), SIK1 (Q658G7), SIT1 (Q6H7D2), SIT2 (Q7XUN6), TOR (Q0DJS1), WNK1 (Q0D598), WNK2 (Q65X23), WNK3 (Q0D847), WNK4 (Q6EU49), WNK5 (Q0D541), WNK6 (Q2RA93), WNK7 (Q2RBE3), WNK8 (Q2QYL8), WNK9 (Q2QXC6), WSS1 (Q2R560), XA21 (Q2R2D5)
- Otolemur garnettii (Small-eared galago) (Garnett's greater bushbaby): STK4 (A4K2Q5)
- Ovis aries (Sheep): CSNK1A1 (P67829)
- Paenibacillus polymyxa (Bacillus polymyxa): spoIIAB (O32721)
- Pan troglodytes (Chimpanzee): HUNK (Q68UT7), PAK3 (Q7YQL4), PGK1 (A5A6K4)
- Papio anubis (Olive baboon): STK4 (A4K2M3)
- Parastagonospora nodorum (strain SN15 / ATCC MYA-4574 / FGSC 10173) (Glume blotch fungus) (Phaeosphaeria nodorum): ATG1 (Q0UY20)
- Parasynechococcus marenigrum (strain WH8102): kaiC (Q7U8R3)
- Parathermosynechococcus lividus (Thermostichus lividus): kaiC (Q8GGL1)
- Pasteuria penetrans: spoIIAB (P59624)
- Patiria pectinifera (Starfish) (Asterina pectinifera): aur (D7UQM5), mos (Q9GRC0)
- Pediculus humanus subsp. corporis (Body louse): Pink1 (E0W1I1)
- Penicillium rubens (strain ATCC 28089 / DSM 1075 / NRRL 1951 / Wisconsin 54-1255) (Penicillium chrysogenum): atg1 (A7KAL2)
- Petunia integrifolia (Violet-flowered petunia) (Salpiglossis integrifolia): PRK1 (Q40902)
- Phaseolus vulgaris (Kidney bean) (French bean): P15792
- Phycomyces blakesleeanus (strain ATCC 8743b / DSM 1359 / FGSC 10004 / NBRC 33097 / NRRL 1555): pkpA (Q01577)
- Physcomitrium patens (Spreading-leaved earth moss) (Physcomitrella patens): CERK1 (A9TXT1), SRK2A (A9TF79)
- Phytophthora infestans (Potato late blight agent) (Botrytis infestans): CRN8 (Q2M405), PKZ1 (Q8GVC7)
- Phytophthora infestans (strain T30-4) (Potato late blight agent): PKZ1 (D0N4E2)
- Pichia angusta (Yeast) (Hansenula polymorpha): ATG1 (Q8TFN2)
- Picosynechococcus sp. (strain ATCC 27264 / PCC 7002 / PR-6) (Agmenellum quadruplicatum): kaiC (Q6L8L5)
- Picrophilus torridus (strain ATCC 700027 / DSM 9790 / JCM 10055 / NBRC 100828 / KAW 2/3): PTO0374 (Q6L243)
- Pinctada fucata (Akoya pearl oyster) (Pinctada imbricata fucata): PSKH1 (Q4KTY1)
- Pisum sativum (Garden pea) (Lathyrus oleraceus): NORK (Q8LKZ1)
- Plasmodium berghei (strain Anka): CDPK1 (A0A509AHB6), CDPK3 (A0A509AFG4), CDPK4 (P62345), CDPK5 (A0A509AQE6), CDPK6 (A0A509ALV6), eIK2 (A0A509AH51), PK4 (A0A509AMC3)
- Plasmodium falciparum: PK4 (O43948)
- Plasmodium falciparum (isolate 3D7): CDPK1 (P62344), CDPK2 (Q8ICR0), CDPK3 (Q9NJU9), CDPK4 (Q8IBS5), CDPK5 (A0A5K1K8H0), eIK1 (Q8IL26), eIK2 (Q8I265), CK1 (Q8IHZ9), PK4 (C6KTB8)
- Plasmodium falciparum (isolate Dd2): CK1 (O15726)
- Plasmodium falciparum (isolate K1 / Thailand): CDPK1 (P62343), CDPK2 (O15865), PK2 (Q02595)
- Plasmodium falciparum (isolate NF54): PDCK1 (A0A2I0BVG8)
- Plasmodium yoelii yoelii: CDPK1 (Q7RAH3), CDPK3 (Q7RAV5), CDPK4 (Q7RJG2), CK1 (Q7RBX5)
- Pneumocystis carinii: CBK1 (Q6TGC6)
- Podospora anserina (Pleurage anserina): ATG1 (Q3ZDQ4)
- Pongo abelii (Sumatran orangutan) (Pongo pygmaeus abelii): PRKAA1 (Q5RDH5), PRKAA2 (Q5RD00), CSNK1D (Q5RC72), CSNK1G3 (Q5R4V3), RPS6KA5 (Q5R4K3), NME1 (Q5RC56), NUAK2 (Q5R7G9), OXSR1 (Q5R495), PAK6 (Q5R8Z4), PDIK1L (Q5RER6), PGK1 (Q5NVB5), PIK3R4 (Q5R9I3), PRP4K (Q5R814), RAF1 (Q5R5M7), RPS6KL1 (Q5RA67), SGK3 (Q5R7A7), SIK2 (Q5REX1), SRPK1 (Q5RD27), STK36 (Q5RAJ5), STK38 (Q5R8M1), STK40 (Q5R667), TAOK3 (Q5R4F3), TNNI3K (Q5RF15), UHMK1 (Q5RCY1)
- Pongo pygmaeus (Bornean orangutan): PAK3 (Q7YQL3)
- Priestia megaterium (Bacillus megaterium): spoIIAB (P35148)
- Prochlorococcus marinus (strain MIT 9313): kaiC (Q7V5W7)
- Prochlorococcus marinus (strain SARG / CCMP1375 / SS120): kaiC (Q7VAN5)
- Prochlorococcus marinus subsp. pastoris (strain CCMP1986 / NIES-2087 / MED4): kaiC (Q7V0C4)
- Protochlamydia amoebophila (strain UWE25): pknD (Q6MAN0)
- Psittacid herpesvirus 1 (isolate Amazon parrot/-/97-0001/1997) (PsHV-1) (Pacheco's disease virus): UL13 (Q6UDH7), US3 (Q6UDG0)
- Pyricularia oryzae (Rice blast fungus) (Magnaporthe oryzae): GSK1 (Q3S406)
- Pyricularia oryzae (strain 70-15 / ATCC MYA-4617 / FGSC 8958) (Rice blast fungus) (Magnaporthe oryzae): ATG1 (Q52EB3), GSK1 (G4NH08), HRR25 (G5EI58), MST20 (Q7Z8E9), YCK1 (G4MYB0)
- Pyrococcus abyssi (strain GE5 / Orsay): bud32 (Q9UYB9)
- Rattus norvegicus (Rat): Aak1 (P0C1X8), Prkaa1 (P54645), Prkaa2 (Q09137), Tnk2 (Q5U2X5), Akt1 (P47196), Akt2 (P47197), Akt3 (Q63484), Araf (P14056), Aurka (P59241), Aurkb (O55099), Bckdk (Q00972), Bcr (F1LXF1), Brsk1 (B2DD29), Brsk2 (D3ZML2), Cdk5 (Q03114), Chek1 (Q91ZN7), Cilk1 (Q62726), Csnk2a1 (P19139), Cask (Q62915), Cit (E9PSL7), Dapk3 (O88764), Dclk1 (O08875), Dclk2 (Q5MPA9), Eif2ak1 (Q63185), Eif2ak2 (Q63184), Eif2ak3 (Q9Z1Z1), Eif2ak4 (D4A7V9), Gak (P97874), Gsk3a (P18265), Gsk3b (P18266), Hipk1 (A4L9P5), Hipk3 (O88850), Hipk4 (Q4V793), Ikbkb (Q9QY78), Kalrn (P97924), Csnk1a1 (P97633), Csnk1d (Q06486), Csnk1g1 (Q62761), Csnk1g2 (Q62762), Csnk1g3 (Q62763), Pkm (P11980), Rps6ka1 (Q63531), Rps6kb1 (P67999), Limk1 (P53669), Limk2 (P53670), Map4k3 (Q924I2), Mak (P20793), Mapkapk3 (Q66H84), Mark1 (O08678), Mark2 (O08679), Mark3 (Q8VHF0), Mast1 (Q810W7), Mink1 (F1LP90), Mknk1 (Q4G050), Mknk2 (Q5U2N4), Mos (P00539), Cdc42bpa (O54874), Cdc42bpb (Q7TT49), Mtor (P42346), Nme7 (Q9QXL7), Nme1 (Q05982), Nek8 (D3ZGQ5), Nuak2 (Q66HE5), Oxsr1 (A0A8I5ZNK2), Pak1 (P35465), Pak2 (Q64303), Pak3 (Q62829), Pak5 (D4A280), Pdpk1 (O55173), Pgk1 (P16617), Phkg1 (P13286), Pik3r4 (P0C0R5), Pim1 (P26794), Pim3 (O70444), Pink1 (B5DFG1), Pik3ca (A0A0G2K344), Pik3cb (Q9Z1L0), Prp4k (Q5RKH1), Raf1 (P11345), Ripk3 (Q9Z2P5), Sbk1 (Q9Z335), Sbk2 (B1WBU5), Sgk1 (Q06226), Sgk2 (Q8R4U9), Sgk3 (Q8R4V0), Sik1 (Q9R1U5), Slk (O08815), Smok (A1A5Q6), Snrk (Q63553), Speg (Q63638), Stk17b (Q91XS8), Stk10 (E9PTG8), Stk11 (D4AE59), Stk16 (P57760), Stk24 (B0LT89), Stk39 (O88506), Stk3 (O54748), Stk40 (Q7TNL4), Taok1 (O88664), Taok2 (Q9JLS3), Taok3 (Q53UA7), Tnni3k (Q7TQP6), Trio (F1M0Z1), Trpm7 (Q925B3), Uhmk1 (Q63285), Ulk3 (D3ZHP7), Wnk1 (Q9JIH7), Wnk4 (Q7TPK6)
- Rippkaea orientalis (strain PCC 8801 / RF-1) (Cyanothece sp. (strain PCC 8801)): kaiC (Q8VL13)
- Saccharomyces cerevisiae (strain ATCC 204508 / S288c) (Baker's yeast): AKL1 (P38080), ALK1 (P43633), ALK2 (P32789), ARK1 (P53974), ATG1 (P53104), TEL1 (P38110), MEC1 (P38111), IPL1 (P38991), BCK1 (Q01389), BUB1 (P41695), BUD32 (P53323), CBK1 (P53894), CDC15 (P27636), CDC7 (P06243), CHK1 (P38147), CLA4 (P48562), CKA1 (P15790), CKA2 (P19454), DBF20 (P32328), DBF2 (P22204), DUN1 (P39009), ELM1 (P32801), ENV7 (Q12003), FMP48 (P53233), FPK1 (P53739), FRK1 (Q03002), GCN2 (P15442), GIN4 (Q12263), SAT4 (P25333), HAL5 (P38970), HRK1 (Q08732), HRR25 (P29295), HSL1 (P34244), IKS1 (P47042), IME2 (P32581), IRE1 (P32361), ISR1 (Q06098), YCK1 (P23291), YCK2 (P23292), YCK3 (P39962), KCC4 (P25389), KDX1 (P36005), KIC1 (P38692), KIN1 (P13185), KIN2 (P13186), KIN3 (P22209), KIN4 (Q01919), KIN82 (P25341), KKQ8 (P36004), KSP1 (P38691), MEK1 (P24719), MRK1 (P50873), NNK1 (P36003), NPR1 (P22211), PKH1 (Q03407), PKH2 (Q12236), PKH3 (Q03306), PRK1 (P40494), PRR1 (P28708), PRR2 (Q12310), PSK1 (P31374), PSK2 (Q08217), PTK1 (P36002), PTK2 (P47116), RCK1 (P38622), RCK2 (P38623), RIM11 (P38615), RIM15 (P43565), RIO1 (Q12196), RIO2 (P40160), RTK1 (Q12100), SAK1 (P38990), SCH9 (P11792), SKM1 (Q12469), SKS1 (Q12505), SKY1 (Q03656), SNF1 (P06782), SPS1 (P08458), SSK22 (P25390), STE20 (Q03497), SWE1 (P32944), TDA1 (Q03533), TOR1 (P35169), TOR2 (P32600), TOS3 (P43637), VHS1 (Q03785), VPS15 (P22219), YGK3 (Q12222), YPL150W (Q12152), YPK1 (P12688), YPK2 (P18961), YPK3 (P38070)
- Saccharomyces cerevisiae (strain YJM789) (Baker's yeast): ATG1 (A6ZU07), HAL5 (A6ZQG7), KKQ8 (A6ZZF6), TOS3 (A6ZU08)
- Salmonella choleraesuis (strain SC-B67): srkA (Q57HL7)
- Salmonella paratyphi A (strain ATCC 9150 / SARB42): srkA (Q5PKB8)
- Salmonella typhi: srkA (Q8Z2S0)
- Salmonella typhimurium (strain LT2 / SGSC1412 / ATCC 700720): rdoA (Q8ZKU8)
- Schizosaccharomyces pombe (strain 972 / ATCC 24843) (Fission yeast): atg1 (Q9Y7T4), tel1 (O74630), ark1 (O59790), bub1 (O94751), SPAP27G11.07c (Q9P7N1), cdc7 (P41892), cdr1 (P07334), cdr2 (P87050), cek1 (P38938), chk1 (P34208), cki1 (P40233), cki2 (P40234), cki3 (O74135), cka1 (P40231), dsk1 (P36616), hri1 (O13889), hri2 (Q9UTE5), fin1 (O13839), gad8 (Q9P7J8), gcn2 (Q9HGN1), gsk31 (Q9URT9), gsk3 (Q10452), hal4 (O14019), hrk1 (O13924), hhp1 (P40235), hhp2 (P40236), hsk1 (P50582), ire1 (O94537), kin1 (P22987), SPCC70.05c (O74526), ksg1 (Q12701), ksp1 (O14328), mde3 (O43077), mek1 (Q10292), mik1 (P30290), mug51 (Q9P7Q6), nak1 (O75011), oca2 (O59763), orb6 (O13310), pit1 (O14132), ppk11 (O14047), ppk13 (Q10078), ppk14 (Q09831), ppk15 (Q9P6P3), ppk16 (Q9URY1), ppk18 (Q8TFG6), ppk1 (Q9HFF4), ppk21 (Q9Y7J6), ppk22 (Q9USX7), ppk23 (O60145), ppk24 (O94647), ppk25 (O59697), ppk27 (O74815), ppk29 (Q9USS2), ppk30 (O43066), ppk31 (O94324), ppk33 (O74426), ppk34 (Q9UU87), ppk35 (O94487), ppk5 (Q09815), ppk6 (Q9UTH3), ppk8 (Q09792), prp4 (Q07538), psk1 (Q12706), rad3 (Q02099), cds1 (Q09170), ran1 (P08092), rio1 (O42650), rio2 (Q9P7W5), sck1 (P50530), sck2 (Q10364), shk2 (Q10056), sid1 (O14305), sid2 (Q09898), ssp2 (O74536), spo4 (Q9UQY9), srk1 (O94547), ssp1 (P50526), shk1 (P50527), tor1 (O14356), tor2 (Q9Y7K2), vps15 (O42900)
- Sclerotinia sclerotiorum (strain ATCC 18683 / 1980 / Ss-1) (White mold) (Whetzelinia sclerotiorum): ATG1 (A7F0W2), SNF1 (A0A1D9QMS2)
- Secale cereale (Rye): RKIN1 (Q02723)
- Shewanella oneidensis (strain ATCC 700550 / JCM 31522 / CIP 106686 / LMG 19005 / NCIMB 14063 / MR-1): hipA (Q8EIX3)
- Shigella flexneri: srkA (Q83IV7)
- Shouchella clausii (strain KSM-K16) (Alkalihalobacillus clausii): spoIIAB (Q5WH26)
- Sibon nebulatus (Cloudy snail-eating snake) (Coluber sibon): MOS (Q8AX00)
- Solanum lycopersicum (Tomato) (Lycopersicon esculentum): CURL3 (Q8GUQ5), PTI1 (Q41328)
- Solanum peruvianum (Peruvian tomato) (Lycopersicon peruvianum): Q8L899
- Solanum tuberosum (Potato): CPK4 (A5A7I7), CPK5 (A5A7I8)
- Spermophilus citellus (European ground squirrel) (Citellus citellus): GSK3B (Q5YJC2)
- Spodoptera frugiperda (Fall armyworm): O76484
- Squalus acanthias (Spiny dogfish): STK4 (Q802A6)
- Staphylococcus aureus: rsbW (P0C1V2)
- Staphylococcus aureus (strain COL): rsbW (Q5HED6)
- Staphylococcus aureus (strain JH1): rsbW (A6U3F0)
- Staphylococcus aureus (strain JH9): rsbW (A5IUL1)
- Staphylococcus aureus (strain MRSA252): rsbW (Q6GF08)
- Staphylococcus aureus (strain MSSA476): rsbW (Q6G7P4)
- Staphylococcus aureus (strain MW2): rsbW (Q8NVI5)
- Staphylococcus aureus (strain Mu3 / ATCC 700698): rsbW (A7X4P1)
- Staphylococcus aureus (strain Mu50 / ATCC 700699): rsbW (P0A0H6)
- Staphylococcus aureus (strain N315): rsbW (P0A0H7)
- Staphylococcus aureus (strain NCTC 8325 / PS 47): rsbW (Q2FWJ3)
- Staphylococcus aureus (strain Newman): prkC (A6QGC0), rsbW (A6QIR1)
- Staphylococcus aureus (strain USA300 / TCH1516): rsbW (A8Z4W8)
- Staphylococcus aureus (strain USA300): rsbW (Q2FF59)
- Staphylococcus aureus (strain bovine RF122 / ET3-1): rsbW (Q2YUI8)
- Staphylococcus epidermidis: rsbW (P0C0M6)
- Staphylococcus epidermidis (strain ATCC 12228 / FDA PCI 1200): rsbW (P0C0M7)
- Staphylococcus epidermidis (strain ATCC 35984 / DSM 28319 / BCRC 17069 / CCUG 31568 / BM 3577 / RP62A): rsbW (Q5HMF0)
- Streptococcus pneumoniae: stkP (Q8KY50)
- Streptococcus pneumoniae (strain ATCC BAA-255 / R6): stkP (Q8DNS0)
- Streptococcus pneumoniae serotype 2 (strain D39 / NCTC 7466): stkP (Q04J43)
- Streptococcus pneumoniae serotype 4 (strain ATCC BAA-334 / TIGR4): stkP (Q97PA9)
- Streptomyces coelicolor (strain ATCC BAA-471 / A3(2) / M145): afsK (P54741), pkaA (P54739), pkaB (P54740), SCO3848 (Q9XA16), pksC (Q9S2C0)
- Streptomyces griseus: afsK (P54742)
- Streptomyces toyocaensis: spk1 (Q9KIG4)
- Suid herpesvirus 1 (strain Kaplan) (SuHV-1) (Pseudorabies virus (strain Kaplan)): PK (P17613)
- Suid herpesvirus 1 (strain NIA-3) (SuHV-1) (Pseudorabies virus (strain NIA-3)): UL13 (P30662), PK (P24381)
- Sulfolobus acidocaldarius (strain ATCC 33909 / DSM 639 / JCM 8929 / NBRC 15157 / NCIMB 11770): arnS (Q4J9K4)
- Sus scrofa (Pig): AAK1 (F1SPM8), PRKAA1 (Q09136), PRKAA2 (Q28948), ARAF (O19004), ATM (Q6PQD5), AURKA (A5GFW1), AURKB (Q9N0X0), CSNK1A1 (O19175), MOS (P50118), OXSR1 (Q863I2), PGK1 (Q7SIB7), PIK3CG (O02697), SRPK3 (B8Y466), WNK1 (Q6R2V0)
- Swinepox virus (strain Kasza) (SWPV): OPG054 (P32216)
- Synechococcus elongatus (strain ATCC 33912 / PCC 7942 / FACHB-805) (Anacystis nidulans R2): kaiC (Q79PF4)
- Synechocystis sp. (strain ATCC 27184 / PCC 6803 / Kazusa): kaiC1 (P74646), kaiC2 (P73860), kaiC3 (P74503), spkA (Q9FAB3), spkB (P74297), spkC (P74745), spkD (P54735), spkF (P73469), spkG (P74451)
- Talaromyces marneffei (Penicillium marneffei): pakA (Q2VWQ3)
- Theileria annulata: TA10630 (Q4U925)
- Theileria parva (East coast fever infection agent): TP04_0659 (P28547)
- Thermoanaerobacter pseudethanolicus (strain ATCC 33223 / 39E) (Clostridium thermohydrosulfuricum): spoIIAB (B0K9G3)
- Thermoanaerobacter sp. (strain X514): spoIIAB (B0K150)
- Thermochaetoides thermophila (strain DSM 1495 / CBS 144.50 / DAOM 24625 / IMI 039719) (Chaetomium thermophilum): CTHT_0021480 (G0S3J5)
- Thermomonospora curvata: pkwA (P49695)
- Thermoplasma acidophilum (strain ATCC 25905 / DSM 1728 / JCM 9062 / NBRC 15155 / AMRC-C165): Ta0324 (Q9HLA5), rio1 (Q03021)
- Thermoplasma volcanium (strain ATCC 51530 / DSM 4299 / JCM 9571 / NBRC 15438 / GSS1): TV1299 (Q978W6)
- Thermostichus vulcanus (Synechococcus vulcanus): kaiC (Q6L8J9)
- Thermosynechococcus vestitus (strain NIES-2133 / IAM M-273 / BP-1): kaiC (Q79V60)
- Toxoplasma gondii: Q6QNM1, rop17 (Q2PAY3), ROP18 (Q2PAY2), ROP35 (A0A7J6K7Y0), ROP34 (A0A7J6K7I9)
- Toxoplasma gondii (strain ATCC 50611 / Me49): CDPK7 (S8G6L4), NEK (S8GI44)
- Tribolium castaneum (Red flour beetle): Pink1 (D6WMX4)
- Trichoderma reesei (strain QM6a) (Filamentous fungus) (Hypocrea jecorina): IRE1 (G0RBE3)
- Triticum aestivum (Wheat): Q02066, LRK10 (P93604)
- Trypanosoma brucei brucei: CK1.2 (B9VVJ6), NRKA (Q08942), NRKB (Q03428)
- Trypanosoma brucei brucei (strain 927/4 GUTat10.1): AUK1 (Q384J7), TLK1 (Q584I8), TLK2 (Q57YS8)
- Vaccinia virus (strain Ankara) (VACV): OPG187 (O57252), OPG054 (O57177)
- Vaccinia virus (strain Copenhagen) (VACV): OPG187 (P20505), OPG054 (P21095)
- Vaccinia virus (strain L-IVP) (VACV): OPG054 (P29884)
- Vaccinia virus (strain Tian Tan) (VACV): OPG054 (Q9JFE5)
- Vaccinia virus (strain Western Reserve) (VACV) (Vaccinia virus (strain WR)): OPG187 (P16913), OPG054 (Q89121)
- Vanderwaltozyma polyspora (strain ATCC 22028 / DSM 70294 / BCRC 21397 / CBS 2163 / NBRC 10782 / NRRL Y-8283 / UCD 57-17) (Kluyveromyces polysporus): ATG1 (A7TIZ4), Kpol_2001p30 (A7TGR2)
- Varicella-zoster virus (strain Dumas) (HHV-3) (Human herpesvirus 3): ORF47 (P09296), 66 (P09251)
- Varicella-zoster virus (strain Oka vaccine) (HHV-3) (Human herpesvirus 3): ORF47 (Q6YP73)
- Variola virus (isolate Human/India/Ind3/1967) (VARV) (Smallpox virus): OPG187 (P33800), OPG054 (P33801)
- Verticillium dahliae (strain VdLs.17 / ATCC MYA-4575 / FGSC 10137) (Verticillium wilt): ATG1 (G2X6G3), CLA4 (G2X6S4), SNF1 (G2XEN6)
- Vultur gryphus (Andean condor): MOS (Q90XV7)
- Xenopus laevis (African clawed frog): akt1 (Q98TY9), akt2-a (Q7ZX15), akt2-b (Q6IP76), atr (Q9DE14), aurkb-a (Q6DE08), aurkb-b (Q6GPL3), aurka-a (Q91820), aurka-b (Q91819), cdk5 (P51166), chek1 (Q6DE87), csnk2a1 (P28020), mastl (Q6NTJ3), hunk-a (Q5XHI9), hunk-b (Q6VZ17), csnk1a1 (P67963), csnk1d (Q5BP74), csnk1g1 (Q6NRT0), rps6ka (P10665), P10666, limk1 (O42565), mast3 (Q6AX33), melk (Q91821), mknk1 (Q9YGW0), mknk2 (Q6P431), mos (P12965), pak3 (Q8AXB4), pdik1-a (Q6NU47), pdik1-b (Q6NU98), pim3 (Q91822), pkmyt1 (Q91618), prkdc (Q9DEI1), raf1 (P09560), sgk1-a (Q6GPN6), sgk1-b (Q6GLY8), stk10-a (B7ZR30), stk11 (Q91604), stk3 (Q6IP06), stk4 (Q6PA14), taok1-a (Q6NU21), taok1-b (Q7ZYJ0), taok2 (Q6GPK9), taok3 (Q6DD27), tbk1 (Q6DFJ6), ulk3 (Q4V7Q6)
- Xenopus tropicalis (Western clawed frog) (Silurana tropicalis): aurkb (A4IGM9), mastl (B1WAR9), hunk (B1WAS2), csnk1d (Q6P647), melk (Q28GW8), mknk1 (Q66JF3), mknk2 (Q66I46), sgk1 (Q5BKK4), stk10 (Q0IHQ8), stk40 (Q7T0B0), stk4 (Q6P3Q4), tlk2 (Q08CW1)
- Yarrowia lipolytica (strain CLIB 122 / E 150) (Yeast) (Candida lipolytica): ATG1 (Q6C7U0), TEL1 (Q6CAD2), IPL1 (Q6C3J2), BUD32 (Q6C2A3), CBK1 (Q6CFS5), STE20 (Q6C3D7)
- Yersinia pestis: ypkA (Q9RI12)
- Yersinia pseudotuberculosis serotype I (strain IP32953): ypkA (Q05608)
- Zea mays (Maize): CPK2 (P49101), CR4 (O24585), ACK2 (P28523), PK1 (P17801), TD1 (P0DL10), WAK17 (A0A1D6E0S8)
